chalcone 2'-O-glucoside biosynthesis

Organisms with evidence: Dianthus caryophyllus
Source: PlantCyc 17.0

Identifier: PWY-5339
Pathway class: Glycosylation; Chalcone Biosynthesis
Linked pathways: 2',4,4',6'-tetrahydroxychalcone -> flavonoid biosynthesis
Expected taxonomic range: Caryophyllaceae
References: PMID 7437010, 11355769, 11140534, 7766006, 12150803

Summary:
General background: The yellow color of carnations (Dianthus caryophyllus) has been attributed to the occurrence of chalcone 2'-O-glucoside identified as main flavonoid in petals of this plant [PMID 7437010]. The variation in content of this chalcone glucoside, accumulating in vacuoles, may be responsible for the various yellow hues observed in Dianthus. Glucosylated chalcones are not unusual compounds identified in plants and have been reported across the plant kingdom such as in the Acanthaceae (Andrographis echioides [PMID 11355769], Aristolochiaceae (Asarum canadense [PMID 11140534], Verbenaceae (Clerodendron phlomidis [PMID 7766006] and Caesalpiniaceae (Guibourtia tessmanii [PMID 12150803]. However, the biological function of most of those glucosides is unknown and remains to be determined. About the pathway: Although the chalcone 2'-O-glucoside has been determined to be crucial for the yellow flower coloration in carnations the corresponding enzyme activity, i.e. chalcone 2'-O-glucosyltransferase has only recently been reported. The chalcone 2'-O-glucosyltransferase acts on naringenin chalcone that is synthesized from the condensation of p-coumaryl-CoA and malonyl-CoAs by chalcone synthase (compare flavonoid biosynthesis). However, the two enzymes (DicGT4, DicGT5) among 18 putative glucosyltransferases cloned from Dianthus caryophyllus and being identified to express in vitro chalcone 2'-O-glucosyltransferase activity have broader substrate specificity and are also expressed in Dianthus lines that lack the chalcone 2'-O-glucosides. Their in vivo function is therefore not unambiguously determined and specific for this compound and remains to be further investigated.

Steps:
1. UDP-α-D-glucose + naringenin chalcone => H+ + chalcone 2'-O-glucoside + UDP (EC 2.4.1; RXN-8283)
   enzyme: chalcone 2'-O-glucosyltransferase [Dianthus caryophyllus], encoded by DicGT5. Note: The cDNA encoding an enzyme with chalcone 2'-O-glucosyltransferase activity (DicGT5) has been isolated from petals of Dianthus caryophyllus. Its molecular function of attaching glucose to the 2'-O-position (C-ring) of naringenin chalcone has been confirmed by heterologous expression of the enzyme in E. coli. However, the enzyme was also able to accept a broader range of other flavonoids such as flavonols, flavones, flavanones and cyanidins. Flavanole could be glucosylated at both the 3-O and 7-O position whereas the other flavonoids were glucosylated at the 7-O-position (A-ring). Therefore the in vivo function of DicGT5 as a chalcone 2'-O-glucosyltransferase could not unambiguously been determined. DicGT5 expressed a lower in vitro chalcone 2'-O-glucosyltransferase activity than DicGT5 and transferred glucose preferentially to the 7-O position of the other flavonoids being tested.
   enzyme: chalcone 2'-O-glucosyltransferase [Dianthus caryophyllus], encoded by DicGT4. Note: The cDNA encoding an enzyme with chalcone 2'-O-glucosyltransferase activity (DicGT4) has been isolated from petals of Dianthus caryophyllus. Its molecular function of attaching glucose to the 2'-O-position (C-ring) of naringenin chalcone has been confirmed by heterologous expression of the enzyme in E. coli. However, the enzyme was also able to accept a broader range of other flavonoids such as flavonols, flavones, flavanones and cyanidins. Flavanole could be glucosylated at both the 3-O and 7-O position whereas the other flavonoids were glucosylated at the 7-O-position (A-ring). Therefore the in vivo function of DicGT4 as a chalcone 2'-O-glucosyltransferase could not unambiguously been determined. DicGT4 showed a higher in vitro chalcone 2'-O-glucosyltransferase activity than DicGT5 and transferred glucose equally to the 3-O and 7-O position of the other flavonoids being tested.

Genes (2): DicGT5, DicGT4
